Spg21 mouse PMID:20661613
Organism: Mus musculus
Type: Gene Ontology causal activity model
Gene products: Spg21

Activities:
1. activity of Spg21 [PMID 20661613]
   occurs in: hindlimb [PMID 20661613]
   is causally upstream of or within limb development [PMID 20661613]
2. activity of Spg21 [PMID 20661613]
   is causally upstream of or within collateral sprouting [PMID 20661613]